# Polycomb repressive complex 2.1, EZH1-RBBP7-PCL3-EPOP variant
Organism: Homo sapiens
Complex Portal accession: CPX-2323
Also called: ESC/E(Z) complex; PRC2.1 complex

Histone-lysine N-methyltransferase which trimethylates Lys-10 (H3K9me3) and Lys-28 on histone H3 (H3K27me3) leading to transcriptional silencing of genes critical for development and stem cell differentiation. Also mediates mono and dimethylation of H3K27. PRC2 is preferably targeted to CpG islands in cells. EZH1-containing PRC2 displays a high binding affinity towards nucleosomes and exhibits chromatin compaction activity. EPOP acts as a bridge between the PRC2 complex and the elongin BC E3 ubiquitin ligase complexes. This interaction is required to fine-tune the transcriptional status of polycomb group target genes in embryonic stem cells by restricting excessive activity of the PRC2 complex.

Properties: The core of PRC2 is organized into an upper catalytic lobe comprised of EZH1/2, EED, and the C-terminus of SUZ12, and a lower regulatory lobe containing RBBP4/7 and the N-terminus of SUZ12.

Gene Ontology: negative regulation of transcription by RNA polymerase II (GO:0000122); nucleus (GO:0005634); heterochromatin formation (GO:0031507); ESC/E(Z) complex (GO:0035098); histone methyltransferase activity (H3-K27 specific) (GO:0046976)

Components:
EPOP (Elongin BC and Polycomb repressive complex 2-associated protein, UniProt A6NHQ4)
EED (Polycomb protein EED, UniProt O75530)
SUZ12 (Polycomb protein SUZ12, UniProt Q15022)
RBBP7 (Histone-binding protein RBBP7, UniProt Q16576)
PHF19 (PHD finger protein 19, UniProt Q5T6S3)
EZH1 (Histone-lysine N-methyltransferase EZH1, UniProt Q92800)

EC: 2.1.1.356
Rhea reactions: RHEA:60292
Evidence: biological system reconstruction evidence based on inference from background scientific knowledge used in manual assertion (ECO:0005547)
References: PMID 33514705, PMID 35800061